Acyl-[acyl-carrier-protein]--UDP-N-acetylglucosamine O-acyltransferase (gene LPXA, UniProt Q9ZJL7, HMDBP13834); also called UDP-N-acetylglucosamine acyltransferase

Organism: Helicobacter pylori J99
EC: 2.3.1.129
Specific function: Involved in the biosynthesis of lipid A, a phosphorylated glycolipid that anchors the lipopolysaccharide to the outer membrane of the cell.
Domains: Hexapep; (PF00132), Acetyltransf_11 (PF13720)

Pathways
Cationic antimicrobial peptide (CAMP) resistance (map01503); lipid IV(A) biosynthesis; Lipopolysaccharide biosynthesis (map00540)

Associated metabolites
Lipopolysaccharide

Gene Ontology
Biological process: lipid A biosynthetic process
Cellular component: cytoplasm
Molecular function: acyl-[acyl-carrier-protein]-UDP-N-acetylglucosamine O-acyltransferase activity

References
PMID 9923682